Crosstalk between c-Met and EGFR
Function of the c-Met receptor tyrosine kinase in carcinogenesis and associated therapeutic opportunities. Yazhuo Zhang, et al. Mol Cancer. 2018;17:45. PMC5817860, Fig. 3

Crosstalk between c-Met and EGFR. a, b The tyrosine kinase receptors EGFR and c-Met can initiate downstream PI3K/Akt signaling resulting in anti-apoptotic processes and Grb2/MAPK activation to promote the proliferation of tumor cells. Therefore, it is speculated that there might be an effect that allows c-Met to bypass the EGFR receptor to activate its downstream pathway, resulting in resistance to EGFR-TKI monotherapy. c c-Met-TKI monotherapy triggers upregulation of the EGFR ligand TGF-α, as well as upregulation of the EGFR protein family receptor ErbB3, which can contribute to one of the most potent dimers that can activate c-Met downstream pathways leading to acquired resistance in cancer cells

Automatic matches of the figure's words to Homo sapiens gene names (unchecked): GRB2, MTOR, BAD, TGFA, EGF, EGFR
